# C-type lectin domain family 4 member M (gene CLEC4M, UniProt Q9H2X3, HMDBP02923, locus 19p13); also called CD209 antigen-like protein 1, CD299 antigen, DC-SIGN-related protein, DC-SIGN2, DC-SIGNR, Dendritic cell-specific ICAM-3-grabbing non-integrin 2, L-SIGN, Liver/lymph node-specific ICAM-3-grabbing non-integrin

Organism: Homo sapiens
Location: Isoform 10:Secreted (Potential)
General function: Involved in sugar binding
Specific function: Probable pathogen-recognition receptor involved in peripheral immune surveillance in liver. May mediate the endocytosis of pathogens which are subsequently degraded in lysosomal compartments. Probably recognizes in a calcium-dependent manner high mannose N-linked oligosaccharides in a variety of pathogen antigens, including HIV-1 gp120, HIV-2 gp120, SIV gp120, ebolavirus glycoproteins, HCV E2, and human SARS coronavirus protein S. Is a receptor for ICAM3, probably by binding to mannose-like carbohydrates. Is presumably a coreceptor for the SARS coronavirus
Domains: Lectin_C (PF00059)

## Associated metabolites
Calcium

## Gene Ontology
Function: carbohydrate binding; sugar binding; binding

## References
PMID 14702039, PMID 15489334, PMID 15057824, PMID 10072769, PMID 10975799, PMID 11257134, PMID 11337487, PMID 11384997, PMID 12502850, PMID 15371595, PMID 11739956, PMID 11226297, PMID 15496474, PMID 15509576, PMID 15784257